Pentafunctional AROM polypeptide (gene (REFSEQ) PENTAFUNCTIONAL AROM POLYPEPTIDE, UniProt C1FYJ9, HMDBP12973)

Organism: Paracoccidioides brasiliensis
EC: 4.2.3.4, 2.5.1.19, 2.7.1.71, 4.2.1.10, 1.1.1.25
Specific function: The AROM polypeptide catalyzes 5 consecutive enzymatic reactions in prechorismate polyaromatic amino acid biosynthesis.
Domains: SKI (PF01202), Shikimate_dh_N (PF08501), DHQ_synthase (PF01761), DHquinase_I (PF01487), EPSP_synthase (PF00275)

Pathways:
Biosynthesis of amino acids (map01230); Biosynthesis of secondary metabolites (map01110); chorismate biosynthesis; Phenylalanine, tyrosine and tryptophan biosynthesis (map00400)

Associated metabolites:
D-Erythrose

Gene Ontology:
Biological process: cellular amino acid biosynthetic process; aromatic amino acid family biosynthetic process; chorismate biosynthetic process
Cellular component: cytoplasm
Molecular function: metal ion binding; ATP binding; shikimate kinase activity; 3-dehydroquinate dehydratase activity; 3-dehydroquinate synthase activity; 3-phosphoshikimate 1-carboxyvinyltransferase activity; shikimate 3-dehydrogenase (NADP+) activity

References:
PMID 22046142